Reaction: UMP (MNXM1104823) + Man(2NAc3N)(3,-CH3C=NH)A-(beta1,4)-Man(2NAc3NAc)A-(beta1,3)-Fuc2NAc-PP-Undecaprenyl (MNXM12190) = Man(2NAc3NAc)A-(beta1,3)-Fuc2NAc-PP-Undecaprenyl (MNXM12191) + UDP-N-acetyl-D-manosamine (2NAc3NAc) acid (MNXM13224)
Not balanced or not checked.

The same reaction in each source database:
- ModelSEED: UDP-N-acetyl-D-manosamine (2NAc3NAc) acid + Man(2NAc3NAc)A-(beta1,3)-Fuc2NAc-PP-Undecaprenyl = UMP + Man(2NAc3N)(3,-CH3C=NH)A-(beta1,4)-Man(2NAc3NAc)A-(beta1,3)-Fuc2NAc-PP-Undecaprenyl

Names: Man(2NAc3N)(3,-CH3C=NH)A-(beta1,4)-Man(2NAc3NAc)A-(beta1,3)-Fuc2NAc-PP-undecap synthesis; MMFNAcPPUNDs

Source identifiers: ModelSEED rxn13923
MetaNetX MNXR137831
